ModelSEED biochemistry: compounds

UK 63598 (cpd11405): formula C53H61N10O14S2, charge -1, mass 1126.0; SMILES CSC1SCC2C(=O)N(C)C3(CC3C)C(=O)OCC(NC(=O)c3nc4ccccc4cc3[O-])C(=O)NC(C)C(=O)N(C)C1C(=O)N(C)C1(CC1C)C(=O)OCC(NC(=O)c1nc3ccccc3cc1O)C(=O)NC(C)C(=O)N2C; InChIKey HBQDLHJADJTNRK-UHFFFAOYSA-M; KEGG C15764
Coronafacic acid (cpd11406): formula C12H15O3, charge -1, mass 207.0; SMILES CC[C@H]1C=C(C(=O)[O-])[C@H]2CCC(=O)[C@H]2C1; InChIKey ONMAUQRMJXNSCG-VGMNWLOBSA-M; KEGG C15765
Halstoctacosanolide A (cpd11407): formula C48H76O12, charge 0, mass 844.0; SMILES CCC(O)C(C)C(O)CC(O)C(O)/C=C(\C)CC(C)C1CC(O)C(C)/C=C/C=C/CC(C)C(=O)CC2CCC(C)C(O)(C/C=C(C)\C=C(/C)C(O)C(=O)/C=C(\C)C(=O)O1)O2; InChIKey GQHNSYURZJAIPC-IFGCVEQJSA-N; KEGG C15766
Potassium phosphate, monobasic (JAN/NF) (cpd11414): formula H2KO4P, charge 0, mass 136.0
cdlp_BS (cpd11426): formula C7172H13744O1700P200, charge -200, mass 133208.0; synonyms cardiolipin (B. subtilis); reaction: 0.02 pgly_BS <=> Glycerol + 0.01 cdlp_BS (rxn05286)
gtca1-45_BS (cpd11442): formula C151H300N2O240P46, charge -46, mass 7406.0; synonyms glycerol teichoic acid (n=45), unlinked, unsubstituted; reaction: UDP-N-acetylglucosamine + 45 CDPglycerol + UDP-N-acetyl-D-mannosamine <=> UDP + 45 CMP + 46 H+ + UMP + gtca1-45_BS (rxn05260)
gtca2-45_BS (cpd11443): formula C286H523N47O284P46, charge -46, mass 10583.0; synonyms glycerol teichoic acid (n=45), unlinked, D-ala substituted; reaction: 45 H2O + 45 ATP + UDP-N-acetylglucosamine + 45 D-Alanine + 45 CDPglycerol + UDP-N-acetyl-D-mannosamine <=> 45 PPi + UDP + 45 AMP + 45 CMP + 91 H+ + UMP + gtca2-45_BS (rxn05262)
gtca3-45_BS (cpd11444): formula C421H748N2O464P46, charge -46, mass 14678.0; synonyms glycerol teichoic acid (n=45), unlinked, glucose substituted; reaction: H2O + 45 UDP-glucose + UDP-N-acetylglucosamine + 45 CDPglycerol + UDP-N-acetyl-D-mannosamine <=> 46 UDP + 45 CMP + 92 H+ + UMP + gtca3-45_BS (rxn05261)
lipo1-24_BS (cpd11445): formula C26236H47072O25500P2400, charge -2400, mass 844304.0; synonyms lipoteichoic acid (n=24), linked, glucose substituted; reaction: 2400 UDP-glucose + 2400 CDPglycerol + d12dg_BS <=> 2400 UDP + 2400 CMP + 4800 H+ + lipo1-24_BS (rxn05258)
lipo2-24_BS (cpd11446): formula C31036H54272N2400O25500P2400, charge -2400, mass 942704.0; synonyms lipoteichoic acid (n=24), linked, N-acetyl-D-glucosamine; reaction: 2400 UDP-N-acetylglucosamine + 2400 CDPglycerol + d12dg_BS <=> 2400 UDP + 2400 CMP + 4800 H+ + lipo2-24_BS (rxn05259)
lipo3-24_BS (cpd11447): formula C19036H39872N2400O18300P2400, charge -2400, mass 669104.0; synonyms lipoteichoic acid (n=24), linked, D-alanine substituted; reaction: 2400 H2O + 2400 ATP + 2400 D-Alanine + 2400 CDPglycerol + d12dg_BS <=> 2400 PPi + 2400 AMP + 2400 CMP + 4800 H+ + lipo3-24_BS (rxn05264)
lipo4-24_BS (cpd11448): formula C11836H23072O13500P2400, charge -2400, mass 455504.0; synonyms lipoteichoic acid (n=24), linked, unsubstituted; reaction: 2400 CDPglycerol + d12dg_BS <=> 2400 CMP + 2400 H+ + lipo4-24_BS (rxn05257)
lysylpgly_BS (cpd11449): formula C4336H8572N200O1100P100, charge 0, mass 84104.0; synonyms lysylphophatidylglycerol; reaction: ATP + L-Lysine + 0.01 pgly_BS <=> PPi + AMP + H+ + 0.01 lysylpgly_BS (rxn05285)
peptido_BS (cpd11452): formula C40H62N8O21, charge -2, mass 990.0; synonyms Peptidoglycan subunit of Bacillus subtilis; reaction: Undecaprenyl-diphospho-N-acetylmuramoyl--N-acetylglucosamine-L-ala-D-glu-meso-2-6-diaminopimeloyl-D-ala-D-ala <=> H+ + Bactoprenyl diphosphate + peptido_BS (rxn05265)
ACP (cpd11493): formula C11H22N2O7PRS, charge -2, mass 357.0; SMILES *[NH2+][C@@H](COP(=O)([O-])OCC(C)(C)[C@@H](O)C(=O)NCCC(=O)NCCS)C(*)=O; synonyms ACP-MONOMER; ACP-SH; AcpP; Acyl-carrier protein; All-holo-ACPs; AmbB; AmbE; ArmB; KEGG C00229; MetaCyc ACP, ACP-GROUP, ACP-MONOMER; BiGG ACP; takes part in 825 reactions
Metal (cpd11614): KEGG C00050
3'-Phosphooligonucleotide (cpd11627): formula C15H21O22P4R3, charge -6, mass 682.0; KEGG C00172
Flavin (cpd11630): formula C12H8N4O2R, charge -1, mass 242.0; SMILES *n1c2nc(=O)[n-]c(=O)c-2nc2cc(C)c(C)cc21; synonyms Ox-NADPH-Hemoprotein-Reductases; Oxidized-Flavins; an oxidized [NADPH-hemoprotein reductase]; KEGG C00176; MetaCyc Ox-NADPH-Hemoprotein-Reductases, Oxidized-Flavins; takes part in 768 reactions
Collagen (cpd11633): formula C11H15N4O5R3, charge 0, mass 285.0; KEGG C00211
Single-stranded DNA (cpd11639): formula C15H23O19P4R3, charge -4, mass 634.0; KEGG C00271
Trypsin (cpd11644): synonyms Trypsin crystallized; KEGG C00298
Kanamycin (cpd11645): formula C18H36N3O10R2, charge 3, mass 488.0; SMILES *C[C@H]1O[C@H](O[C@H]2[C@H](O)[C@@H](O[C@H]3O[C@H](CO)[C@@H](O)[C@H]([NH3+])[C@H]3O)[C@H]([NH3+])C[C@@H]2[NH3+])[C@H](*)[C@@H](O)[C@@H]1O; KEGG C00304
Trypsinogen (cpd11647): KEGG C00321
Collagen type IV (cpd11648): KEGG C00335
5'-Phosphooligonucleotide (cpd11655): formula C15H21O19P4R3, charge -6, mass 634.0; KEGG C00351
Casein (cpd11656): formula C6H7N3O4R3, charge -1, mass 188.0; KEGG C00367
Heparin (cpd11659): formula C26H33N2O36R2S5, charge -7, mass 1118.0; synonyms Bemiparin; Enoxaparin; KEGG C00374; reaction: 3-phosphoadenylylsulfate + Heparamine <=> Adenosine 3-5-bisphosphate + Heparin (rxn06101)
Fucose (cpd11663): synonyms 6-Deoxygalactose; KEGG C00382
Neomycin (cpd11664): formula C12H29N4O5R, charge 4, mass 306.0; SMILES *[C@@H]1[C@@H](O)[C@H]([NH3+])C[C@H]([NH3+])[C@H]1O[C@H]1O[C@H](C[NH3+])[C@@H](O)[C@H](O)[C@H]1[NH3+]; KEGG C00384
Fibrinogen (cpd11667): synonyms Blood coagulation factor I; KEGG C00393
Polypeptide (cpd11671): formula C6H8N3O4R3, charge 0, mass 188.0; KEGG C00403; reaction: UDP-N-acetyl-D-galactosamine + Polypeptide <=> UDP + N-Acetyl-D-galactosaminyl-polypeptide (rxn06116)
Collagen type V (cpd11676): KEGG C00421
Double-stranded DNA (cpd11680): formula C30H46O26P4R6, charge -4, mass 952.0; KEGG C00434
5'-Phosphooligoribonucleotide (cpd11682): formula C15H21O22P4R3, charge -6, mass 682.0; KEGG C00444
Plasmin (cpd11687): KEGG C00471
Pullulan (cpd11688): formula C36H60O30R2, charge 0, mass 974.0; KEGG C00480
Fibronectin (cpd11690): KEGG C00516
Plasminogen (cpd11692): KEGG C00520
RNA (poly(U)) (cpd11695): formula C27H32N6O22P2, charge -2, mass 854.0; KEGG C00549
beta-Glucan (cpd11696): formula C18H32O16, charge 0, mass 504.0; synonyms beta-D-Glucan; KEGG C00551
Gelatin type I (cpd11697): KEGG C00560
Arabinogalactan (cpd11699): synonyms Arabinogalactoglycan; KEGG C00569
Divalent cation (cpd11700): KEGG C00572
Keratan (cpd11701): formula C28H43N2O29R2S3, charge -3, mass 972.0; synonyms Keratan 6'-sulfate; Keratan sulfate; Kerato 6'-sulfate; Kerato sulfate; KEGG C00573, G04197
beta-D-Fucoside (cpd11702): formula C6H11O5R, charge 0, mass 164.0; SMILES *O[C@@H]1O[C@H](C)[C@H](O)[C@H](O)[C@H]1O; KEGG C00574
Collagen type III (cpd11705): KEGG C00589
beta-D-Galactoside (cpd11706): formula C6H11O6R, charge 0, mass 180.0; SMILES *O[C@@H]1O[C@H](CO)[C@H](O)[C@H](O)[C@H]1O; synonyms a beta-D-galactosyl-R; KEGG C00602; MetaCyc BETA-D-GALACTOSYL-R; reaction: Acetyl-CoA + beta-D-Galactoside <=> CoA + 6-Acetyl-beta-D-galactoside (rxn06190)
Chondroitin sulfate (cpd11708): formula C14H17NO11R5, charge -1, mass 461.0; KEGG C00607
Thiol-blocking reagent (cpd11719): KEGG C00648
Amylaceous polysaccharide (cpd11721): KEGG C00657
Lipid-linked oligosaccharide (cpd11725): KEGG C00678
Xylan (cpd11732): formula C10H15O8R5, charge 0, mass 268.0; synonyms Xlyopentaose; Xylosaccharide; KEGG C00707, G00279, G00963
RBr (cpd11736): formula BrR, charge 0, mass 81.0; SMILES *Br; KEGG C00720; reaction: H2O2 + 2 H+ + HBr + RH <=> 2 H2O + RBr (rxn16347)
Poly(A) (cpd11739): formula C30H35N15O16P2, charge -2, mass 923.0; synonyms Polyadenylic acid; RNA (poly(A)); KEGG C00895
28S rRNA (cpd11740): KEGG C00731
Thrombin (cpd11743): synonyms Coagulation factor II; KEGG C00752
Vanadate (cpd11744): 
Kininogen (cpd11747): KEGG C00769
Porphyran (cpd11749): KEGG C00775
Xyloglucan (cpd11752): KEGG C00807, G11622
Alkyl thiol (cpd11753): formula HRS, charge 0, mass 34.0; SMILES *S; KEGG C00812; reaction: H2O + S-Alkyl-L-cysteine <=> NH3 + Pyruvate + Alkyl thiol (rxn06282)
Collagenase (cpd11754): KEGG C00816
Procollagen (cpd11757): KEGG C00833
Prothrombin (cpd11758): KEGG C00834
Tropomyosin (cpd11759): formula C4H6N2O3R2, charge 0, mass 132.0; SMILES *NC(=O)[C@H](CO)NC(*)=O; synonyms Tropomyosin serine; Unphosphorylated tropomyosin; KEGG C00839; reaction: ATP + Tropomyosin <=> ADP + H+ + O-Phosphotropomyosin (rxn06290)
VP (cpd11760): formula C47H67N12O12S2, charge 1, mass 1055.0; synonyms ADH; Antidiuretic hormone; Vasopressin; KEGG C00840
Chitodextrin (cpd11762): formula C16H28N2O11, charge 0, mass 424.0; KEGG C00851
Proteoglycan (cpd11766): KEGG C00866
Alkylated DNA (cpd11768): formula C15H23O13P2R3, charge -2, mass 476.0; KEGG C00871
Cephalosporin (cpd11769): formula C8H7N2O3R2S, charge -1, mass 213.0; SMILES *CC1=C(C(=O)[O-])N2C(=O)[C@@H](N*)[C@H]2SC1; KEGG C00875
Murein (cpd11771): formula C32H47N6O18R4, charge -1, mass 808.0; synonyms Mucopeptide; Peptideglycan; Peptidoglycan; KEGG C00889; reaction: D-Alanine + Crosslinked peptideglycan <=> Murein (rxn06302)
Polyphosphate (cpd11772): formula HO3P, charge 0, mass 82.0; reaction: H2O + Polyphosphate <=> Oligophosphate (rxn05757)
Primary amine (cpd11773): formula H3NR, charge 1, mass 17.0; SMILES *[NH3+]; synonyms Primary monoamine; KEGG C00893
RNA (poly(A)) (cpd11774): formula C30H35N15O16P2, charge -2, mass 923.0
Gelatin type V (cpd11775): KEGG C00907
Procollagenase (cpd11776): KEGG C00910
alpha-D-Glucan (cpd11777): formula C6H10O5R2, charge 0, mass 164.0; synonyms alpha-Glucan; alpha-glucan; KEGG C00912
Chelating agent (cpd11778): synonyms Metal chelator; KEGG C00917
Heparan sulfate (cpd11779): formula C12H15NO10R6, charge 0, mass 1118.0; synonyms Heparin; Heparin monosulfate; Heparin sulfate; Heparitin sulfate; KEGG C00925, G00338, G00609
Oligonucleotide (cpd11780): formula C15H23O13P2R3, charge -2, mass 476.0; KEGG C00929
Oligosaccharide (cpd11781): formula C12H20O11R2, charge 0, mass 342.0; KEGG C00930
1,3-beta-D-Xylan (cpd11783): formula C5H8O5R2, charge 0, mass 150.0; KEGG C00938
Collagen type IX (cpd11785): KEGG C00948
Cytochrome c-552 (cpd11786): KEGG C00949
Fibrinopeptide A (cpd11787): KEGG C00952
Immunoglobulin A (cpd11788): KEGG C00953
RNA 5'-phosphate (cpd11790): formula C15H22O19P3R3, charge -4, mass 603.0; KEGG C00960
alpha-L-Arabinoside (cpd11802): formula C5H9O5R, charge 0, mass 150.0; SMILES *O[C@H]1OC[C@H](O)[C@H](O)[C@@H]1O; KEGG C01032
Coagulation Factor X (cpd11803): KEGG C01038
Coagulation Factor Xa (cpd11806): KEGG C01065
Complement component C3b (cpd11814): KEGG C01128
Complement component C4b (cpd11815): KEGG C01129
beta-Adrenergic receptor (cpd11817): formula C4H6N2O3R2, charge 0, mass 132.0; SMILES *NC(=O)[C@H](CO)NC(*)=O; synonyms [beta-Adrenergic receptor]; [beta-adrenergic receptor]; KEGG C01141; reaction: ATP + beta-Adrenergic receptor <=> ADP + H+ + Phospho-beta-adrenergic receptor (rxn06357)
3'-Hydroxyoligoribonucleotide (cpd11823): formula C15H23O16P2R3, charge -2, mass 524.0; KEGG C01196
5'-Hydroxyoligoribonucleotide (cpd11824): formula C15H23O16P2R3, charge -2, mass 524.0; KEGG C01199
N-Acetyl-beta-D-galactosaminide (cpd11826): formula C8H14NO6R, charge 0, mass 221.0; KEGG C01224
Enoyl-[acyl-carrier protein] (cpd11828): formula C3H2O2R2, charge 0, mass 72.0; KEGG C01237
RI (cpd11845): formula IR, charge 0, mass 128.0; SMILES *I; KEGG C01321
Levan (cpd11851): formula C6H10O5, charge 0, mass 164.0; synonyms Fructan; beta-D-Fructan; beta-D-Levan; KEGG C01355; reaction: H2O + Levan <=> D-Fructose (rxn15088)
Ricin (cpd11853): KEGG C01362
Alkene (cpd11856): formula C2H2R2, charge 0, mass 28.0; SMILES */C=C/*; KEGG C01372; reaction: NADH + O2 + H+ + Alkene <=> H2O + NAD + Epoxide (rxn06255)
Cation (cpd11857): KEGG C01373
Glucan (cpd11858): formula C18H32O16, charge 0, mass 504.0